acetyl triethyl citrate
Homo sapiens, Comparative Toxicogenomics Database, MeSH C473838

Acetyl triethyl citrate results in increased activity of protein:
- NR1I2 (PMID 21742782)

Interactions in context:
- acetyl triethyl citrate promotes the reaction [NR1I2 protein results in increased expression of CYP3A4 mRNA] (PMID 21742782)

Effects on cell and tissue processes:
- acetyl triethyl citrate results in increased lipid import into cell, in Hep G2 Cells (PMID 38086441)
